Dachengqi decoction for the treatment of acute pancreatitis: a comprehensive analysis based on metabolites, pharmacokinetics, and metabolites efficacy mechanisms
Dachengqi decoction for the treatment of acute pancreatitis: a comprehensive analysis based on metabolites, pharmacokinetics, and metabolites efficacy mechanisms. Wen Guo, et al. Front Pharmacol. 2025;16(NA). PMC12162307, F2

The 71 compounds in DCQD for the treatment of AP were identified based on network pharmacology prediction (the inner ring consists of 17 compounds related to the PI3K-AKT signaling pathway)

Candidate Homo sapiens genes, from OCR of the figure and alias matching: PANDAR, PON1, CTSE, ADRA1D, ATP2A2
